Source: MetaCyc pathway diagram

Processes:
1. H2O + a 1-phosphatidyl-1D-myo-inositol 4,5-bisphosphate => Ins(1,4,5)P3 + H+ + a 1,2-diacyl-sn-glycerol
   catalysed by: AtPLC1; phospholipase C ε1; AtPLC2; phosphatidylinositol 4,5-bisphosphate lipase C [multifunctional] [plasma membrane] (needs or is activated by Ca2+ [plasma membrane], Mg2+ [plasma membrane]) (inhibited by Mn2+ [plasma membrane]); phospholipase Cδ1 (needs or is activated by Ca2+); phospholipase Cγ2 (needs or is activated by Ca2+); phospholipase Cβ2 (needs or is activated by Ca2+)
2. a 1,2-diacyl-sn-glycerol + ATP => a 1,2-diacyl-sn-glycerol 3-phosphate + H+ + ADP
   catalysed by: At5G63770; DagK; diacylglycerol kinase [plasma membrane] (needs or is activated by deoxycholate [plasma membrane], a cardiolipin [plasma membrane], Triton X-100 [plasma membrane], a phosphatidylinositol [plasma membrane], an L-1-phosphatidyl-sn-glycerol [plasma membrane]); DgkA (needs or is activated by Cd2+, Co2+, Zn2+, Mn2+, Mg2+) (inhibited by 1,2-dioctanoyl-1,2,4-butanetriol, 2-oleoylglycerol, 1,2-dioctanoyl-1,2,6-hexanetriol, a 1,2-diacyl-sn-glycerol, Ca2+, 1,2-di-O-octylglycerol, 1,2-dioctanoyl-3-methyl-1,2,3-butanetriol, 1,2-di-S-octyl-1,2-dimercapto-3-propanol, 1,3-dioctanoyl-1,2,3-butanetriol, 2,3-dioctanoylglyceramide, 1,2-dioctanoyl-1,2,3-butanetriol, 1-monopalmitoylethylene glycol, sn-1,2-di(2-propylpentanoyl)glycerol, 1,3-dioctanoylglycerol, 1,2-dioctanoyl-1-amino-2,3-propanediol); At4G30340 (needs or is activated by Li+, sodium chloride, Triton X-100)
3. H2O + a 1,2-diacyl-sn-glycerol 3-diphosphate => H+ + phosphate + a 1,2-diacyl-sn-glycerol 3-phosphate
   catalysed by: lipid phosphatidate phosphatase; YDR284C [vacuolar membrane] (inhibited by diphosphate [vacuolar membrane]); PgpB [plasma membrane] (needs or is activated by EDTA [plasma membrane]) (inhibited by Mn2+ [plasma membrane]); YDR503C [plasma membrane]
4. a phosphatidylcholine + H2O => a 1,2-diacyl-sn-glycerol 3-phosphate + choline + H+
   catalysed by: phospholipase D; hPLD1 [membrane]; PLD; PLD (needs or is activated by a 1-phosphatidyl-1D-myo-inositol 4,5-bisphosphate [membrane], Ca2+ [membrane], oleate [membrane]); phospholipase D (needs or is activated by Ca2+, a 1-phosphatidyl-1D-myo-inositol 4,5-bisphosphate, an L-1-phosphatidylethanolamine) (inhibited by a neomycin); PLD (needs or is activated by Ca2+, a 1-phosphatidyl-1D-myo-inositol 4,5-bisphosphate, an L-1-phosphatidylethanolamine) (inhibited by a neomycin); PLD (needs or is activated by a 1-phosphatidyl-1D-myo-inositol 4,5-bisphosphate)
5. a 1,2-diacyl-sn-glycerol 3-phosphate + ATP <=> a 1,2-diacyl-sn-glycerol 3-diphosphate + ADP
   catalysed by: phosphatidate kinase [plasma membrane] (needs or is activated by Mg2+ [plasma membrane]) (inhibited by deoxycholate [plasma membrane])

Pathway name: phosphatidate metabolism, as a signaling molecule

Identifier: PWY-7039
